Text mining of the figure suggests these Homo sapiens genes: SLC1A5, GSR, GPX1

Caption: Principal dysregulated metabolic pathways in AML. Carbohydrates and amino acids are two main sources of energy for AML cells which can be used in other metabolic pathways. Red, green, and purple texts are critical compounds in the relevant pathways. Brown-cream rectangles, indicating the crucial metabolic processes required for cell survival and proliferation. GLUT, glucose transporter; G6P, glucose-6-phosphate; R5P, ribose-5-phosphate; F1P, fructose-1-phosphate; PEP, phosphoenolpyruvate; G3P, glycerol-3-phosphate; OAA, oxaloacetate; α-KG, α-ketoglutarate; PPP, pentose phosphate pathway; ALAT, alanine transferase; GSH, glutathione; GSR, glutathione-disulfide reductase; GPX1, glutathione peroxidase 1; FA, fatty acid; GLS, glutaminolysis; OXPHOS, oxidative phosphorylation.
Paper: Exploring the Metabolic Landscape of AML: From Haematopoietic Stem Cells to Myeloblasts and Leukaemic Stem Cells. Yashar Mesbahi, et al. Front Oncol. 2022;12:807266. PMC8867093, F2
Pathway figure: Exploring the Metabolic Landscape of AML: From Haematopoietic Stem Cells to Myeloblasts and Leukaemic Stem Cells
